PRR20A (Homo sapiens): relations recorded in Comparative Toxicogenomics Database

PRR20A is affected by cadmium atom [PMID 24376830]; valproic acid [PMID 29154799].